Organism: Homo sapiens

Steps:

Step 1: Activated FGFR1 binds FLRT1,2,3
Equation: FLRT1,2,3 + Activated FGFR1 -> Activated FGFR1:FLRT
Takes place in: plasma membrane
The three fibronectin-leucine-rich transmembrane (FLRT) proteins were identified as positive regulators of FGFR signaling that enhance FGFR-dependent RAS/MAPK pathway activation. All three FLRT proteins have been shown to interact with FGFR1 by co-immunoprecipitation and, at least in the case of FLRT3, the interaction is mediated by the FLRT fibronectin-like domain (Bottcher et al, 2004; Haines et al, 2006). Each FLRT gene has a distinct expression pattern and the strength of the protein-protein interaction with the FGF receptor varies, allowing for cell-type specific modulation of signaling activity (Haines et al, 2006). How the FLRT proteins act to enhance FGFR-dependent MAPK pathway activation is not clear, however FLRT1 has recently been shown to be phosphorylated in an FGFR1- and Src family kinase (SFK)-dependent manner (Wheldon et al, 2010).
Where:
  FLRT1,2,3 = any of FLRT1, FLRT2, FLRT3
  Activated FGFR1 = any of Activated FGFR1b homodimer, Activated FGFR1c homodimer, Activated FGFR1c bound to FGF23:Klotho
  Activated FGFR1b homodimer = complex of HS, p-8Y-FGFR1b dimer, 2 FGFR1b-binding FGFs
  HS = heparan sulfate
  p-8Y-FGFR1b dimer = complex of 2 p-8Y-FGFR1b
  p-8Y-FGFR1b: with O4'-phospho-L-tyrosine at 463, O4'-phospho-L-tyrosine at 583, O4'-phospho-L-tyrosine at 585, O4'-phospho-L-tyrosine at 653, O4'-phospho-L-tyrosine at 654, O4'-phospho-L-tyrosine at 730, O4'-phospho-L-tyrosine at 766, O4'-phospho-L-tyrosine at 776
  FGFR1b-binding FGFs = any of FGF1, FGF2(143-288), FGF3, FGF10, FGF22
  Activated FGFR1c homodimer = complex of 2 FGFR1c-binding FGFs, HS, 2 p-8Y-FGFR1c
  FGFR1c-binding FGFs = any of FGF1, FGF2(143-288), FGF4, FGF5-1, FGF6, FGF8-1, FGF9, FGF17-1, FGF20, GalNAc-T178-FGF23(25-251)
  GalNAc-T178-FGF23(25-251): with O-(N-acetylamino)galactosyl-L-threonine at 178
  p-8Y-FGFR1c: with O4'-phospho-L-tyrosine at 463, O4'-phospho-L-tyrosine at 583, O4'-phospho-L-tyrosine at 585, O4'-phospho-L-tyrosine at 653, O4'-phospho-L-tyrosine at 654, O4'-phospho-L-tyrosine at 730, O4'-phospho-L-tyrosine at 766, O4'-phospho-L-tyrosine at 776
  Activated FGFR1c bound to FGF23:Klotho = complex of 2 Klotho bound to FGF23, HS, 2 p-8Y-FGFR1c
  Klotho bound to FGF23 = complex of FGF23(25-251), Klotho homodimer
  Klotho homodimer = complex of 2 Klotho
  Klotho = any of Membrane-bound Klotho homodimer, Secreted Klotho homodimer
  Membrane-bound Klotho homodimer = complex of 2 KL-1
  Secreted Klotho homodimer = complex of 2 KL-2
  Activated FGFR1:FLRT = complex of FLRT1,2,3, Activated FGFR1
References, PMID: 16872596, 14688794, 20421966
Follows, from another pathway: Autocatalytic phosphorylation of FGFR1b; Autocatalytic phosphorylation of FGFR1c; Autocatalytic phosphorylation of Klotho-bound FGFR1c

Members (sub-pathways included) (31): FGF1, FGF10, FGF17, FGF2, FGF20, FGF22, FGF23, FGF3, FGF4, FGF5, FGF6, FGF8, FGF9, FGFR1, FLRT1, FLRT2, FLRT3, FRS2, FRS3, GAB1, GRB2, HRAS, KL, KRAS, NRAS, PIK3CA, PIK3R1, PLCG1, PTPN11, SHC1, SOS1

Pathway: Downstream signaling of activated FGFR1
Reactome R-HSA-5654687

Part of: Signaling by FGFR1
Child pathways:
- PI-3K cascade:FGFR1
- SHC-mediated cascade:FGFR1
- FRS-mediated FGFR1 signaling
- Phospholipase C-mediated cascade: FGFR1

Signaling via FGFRs is mediated via direct recruitment of signaling proteins that bind to tyrosine auto-phosphorylation sites on the activated receptor and via closely linked docking proteins that become tyrosine phosphorylated in response to FGF-stimulation and form a complex with additional complement of signaling proteins.
The activation loop in the catalytic domain of FGFR maintains the PTK domain in an inactive or low activity state. The activation-loop of FGFR1, for instance, contains two tyrosine residues that must be autophosphorylated for maintaining the catalytic domain in an active state. In the autoinhibited configuration, a kinase invariant proline residue at the C-terminal end of the activation loop interferes with substrate binding while allowing access to ATP in the nucleotide binding site.
In addition to the catalytic PTK core, the cytoplasmic domain of FGFR contains several regulatory sequences. The juxtamembrane domain of FGFRs is considerably longer than that of other receptor tyrosine kinases. This region contains a highly conserved sequence that serves as a binding site for the phosphotyrosine binding (PTB) domain of FRS2. A variety of signaling proteins are phosphorylated in response to FGF stimulation, including Shc, phospholipase-C gamma and FRS2 leading to stimulation of intracellular signaling pathways that control cell proliferation, cell differentiation, cell migration, cell survival and cell shape.
References, PMID: 10377388, 15863030, 8752212, 15863038